Phosphatidylethanolamine biosynthesis in Trichlorobacter lovleyi (strain ATCC BAA-1151 / DSM 17278 / SZ) (Geobacter lovleyi)

Class: Phospholipid metabolism

Sub-pathway: phosphatidylethanolamine from CDP-diacylglycerol
Step 2 of 2: Phosphatidylserine decarboxylase proenzyme, gene psd (Glov_2500), UniProt B3E5X3, EC 4.1.1.65
  a 1,2-diacyl-sn-glycero-3-phospho-L-serine + H(+) = a 1,2-diacyl-sn-glycero-3-phosphoethanolamine + CO2 [RHEA:20828]
  Cofactors: pyruvate
  Location: Cell membrane; Peripheral membrane protein
  Function: Catalyzes the formation of phosphatidylethanolamine (PtdEtn) from phosphatidylserine (PtdSer).
  Evidence for the pathway: by sequence model
